EC 1.14.11.20: deacetoxyvindoline 4-hydroxylase (BRENDA)
Synonyms: D4H, deacetoxyvindoline 4-hydroxylase, desacetoxyvindoline 4-hydroxylase, desacetoxyvindoline-4-hydroxylase
KEGG pathways: Biosynthesis of secondary metabolites; Indole alkaloid biosynthesis
MetaCyc pathways: vindoline, vindorosine and vinblastine biosynthesis

De Carolis, E.; Chan, F.; Balsevich, J.; De Luca, V. Isolation and characterization of a 2-oxoglutarate dependent dioxygenase involved in the second-to-last step in vindoline biosynthesis (1990), Plant Physiol., 94, 1323-1329.
Organisms: Catharanthus roseus
Protein: enzyme is induced after exposure of seedlings to light
Substrates and products: desacetoxyvindoline + 2-oxoglutarate + O2 -> desacetylvindoline + succinate + CO2 (strictly specific for position 4, no hydroxylation of indole alkaloid substrates with a 2,3-double bond)
Cofactors: 2-oxoglutarate (absolutely required for activity)
Activators (+): ascorbic acid (in vitro required for maximal activity)
Source tissue: leaf
Molecular weight: 45000 Da (gel filtration)
pH optimum: 7.5

De Carolis, E.; De Luca, V. Purification, characterization, and kinetic analysis of a 2-oxoglutarate-dependent dioxygenase involved in vindoline biosynthesis from Catharanthus roseus (1993), J. Biol. Chem., 268, 5504-5511.
Organisms: Catharanthus roseus
Cofactors: 2-oxoglutarate
Metals and ions: Fe2+
Activators (+): ascorbic acid
Inhibitors (-): CO (7.5 mM, 50% inhibition); desacetylvindoline (product inhibition, noncompetitive vs. 2-oxoglutarate); succinate (product inhibition, competitive vs. 2-oxoglutarate, noncompetitive vs. desacetoxyvindoline)
Ki: 0.115 mM for deacetylvindoline; 9 mM for succinate
KM: 0.000003 mM for desacetoxyvindoline; 0.0085 mM for Fe2+; 0.045 mM for O2; 0.045 mM for 2-oxoglutarate; 0.2 mM for ascorbate
Specific activity: 0.00517 µmol/min/mg
Subunits: monomer (1 * 44700, SDS-PAGE)
Molecular weight: 44700 Da (1 * 44700, SDS-PAGE); 45000 Da
Purification: Sephadex G-100, Green 19-agarose, hydroxylapatite, 2-oxoglutarate-Sepharose, Mono-Q

Carolis, E.D.; Luca, V.D. A novel 2-oxoglutarate-dependent dioxygenase involved in vindoline biosynthesis: Characterization, purification and kinetic properties (1994), Plant Cell Tissue Organ Cult., 38, 281-287.
Organisms: Catharanthus roseus
Reaction and mechanism: deacetoxyvindoline + 2-oxoglutarate + O2 = deacetylvindoline + succinate + CO2 (ordered Ter Ter mechanism is suggested, deacetylvindoline is the first product released, followed by CO2 and succinate)
Subunits: monomer
Molecular weight: 45000 Da

Vazquez-Flota, F.; De Carolis, E.; Alarco, A.M.; De Luca, V. Molecular cloning and characterization of desacetoxyvindoline-4-hydroxylase, a 2-oxoglutarate dependent-dioxygenase involved in the biosynthesis of vindoline in Catharanthus roseus (L.) G. Don (1997), Plant Mol. Biol., 34, 935-948.
Organisms: Catharanthus roseus
Protein: D4H (O04847) (D4H (O04847): (L.) G. Don)
Substrates and products: deacetoxyvindoline + 2-oxoglutarate + O2 -> deacetylvindoline + succinate + CO2
Source tissue: fruit (low expression); fruit (5% of activity in leaf); leaf (highest activity in leaf); leaf (predominantly in young leaf); seed (etiolated seed, contains considerable levels of transcript but almost undetectable enzymic activity. Exposure of seedlings to light results in a rapid increase of enzyme activity without a significant further increase in d4h transcripts over those detected in dark-grown seedlings); stem (low expression); stem (8% of activity in leaf)
Subunits: * 45647, calculated
Molecular weight: 45647 Da (* 45647, calculated)
Cloning: cloning of cDNA, expression in Escherichia coli, possibly dimorphic allele of a single-copy gene; cloning of cDNA, possibly dimorphic allele of a single-copy gene
Names used: D4H

Vazquez-Flota, F.A.; De Luca, V. Developmental and light regulation of desacetoxyvindoline 4-hydroxylase in Catharanthus roseus (L.) G. Don. Evidence of a multilevel regulatory mechanism (1998), Plant Physiol., 117, 1351-1361.
Organisms: Catharanthus roseus
Protein: D4H (O04847) (different isoforms in etiolated and light-grown seedlings)
Source tissue: seedling

Hernandez-Dominguez, E.; Campos-Tamayo, F.; Vazquez-Flota, F. Vindoline synthesis in in vitro shoot cultures of Catharanthus roseus (2004), Biotechnol. Lett., 26, 671-674.
Organisms: Catharanthus roseus
Substrates and products: deacetoxyvindoline + 2-oxoglutarate + O2 -> deacetylvindoline + succinate + CO2
Application: synthesis (maximal production of vindoline coincides with maximal activity of enzyme and of deacetylvindoline acetyl-CoA acetyl transferase and tryptophan decarboxylase)

Dutta, A.; Batra, J.; Pandey-Rai, S.; Singh, D.; Kumar, S.; Sen, J. Expression of terpenoid indole alkaloid biosynthetic pathway genes corresponds to accumulation of related alkaloids in Catharanthus roseus (L.) G. Don (2005), Planta, 220, 376-383.
Organisms: Catharanthus roseus
Protein: D4H (O04847) (Madagascar periwinkle)
Substrates and products: deacetoxyvindoline + 2-oxoglutarate + O2 => deacetylvindoline + succinate + CO2
Source tissue: leaf; root
Names used: D4H; desacetoxyvindoline 4-hydroxylase

Campos-Tamayo, F.; Hernandez-Dominguez, E.; Vazquez-Flota, F. Vindoline formation in shoot cultures of Catharanthus roseus is synchronously activated with morphogenesis through the last biosynthetic step (2008), Ann. Bot., 102, 409-415.
Organisms: Catharanthus roseus
Protein: D4H (O04847) (no association between plantlet formation and other biosynthetic enzymes such as deacetoxyvindoline 4-hydroxylase and tryptophan decarboxylase, is found)
Specific activity: 0.00012 µmol/min/mg (continuous light, day 0, 4 and 8); 0.00015 µmol/min/mg (day 32 and 36, continuous light); 0.0003 µmol/min/mg (day 28, continuous light); 0.00036 µmol/min/mg (day 36, photoperiod); 0.0006 µmol/min/mg (day 24, continuous light); 0.0006 µmol/min/mg (day 32, photoperiod); 0.0006 µmol/min/mg (photoperiod, day 0); 0.0009 µmol/min/mg (day 8, photoperiod); 0.0012 µmol/min/mg (day 12 and 20, continuous light); 0.0012 µmol/min/mg (day 24 and 28, photoperiod); 0.0012 µmol/min/mg (day 4, photoperiod); 0.0015 µmol/min/mg (day 16, continuous light); 0.0015 µmol/min/mg (day 20, photoperiod); 0.0016 µmol/min/mg (day 16, photoperiod); 0.0018 µmol/min/mg (day 12, photoperiod)
Function: physiological function (part of vindoline biosynthesis)
Source tissue: plantlet (no association between plantlet formation and other biosynthetic enzymes such as deacetoxyvindoline 4-hydroxylase and tryptophan decarboxylase, is found); shoot
Names used: D4H; deacetoxyvindoline 4-hydroxylase

Guirimand, G.; Guihur, A.; Poutrain, P.; Hericourt, F.; Mahroug, S.; St-Pierre, B.; Burlat, V.; Courdavault, V. Spatial organization of the vindoline biosynthetic pathway in Catharanthus roseus (2010), J. Plant Physiol., 168, 549-557.
Organisms: Catharanthus roseus
Natural substrates and products: deacetoxyvindoline + 2-oxoglutarate + O2 -> deacetylvindoline + succinate + CO2; the desacetoxyvindoline-4-hydroxylase interacts with the deacetylvindoline-4-O-acetyltransferase, analysis via yeast two-hybrid system
Function: metabolism (the enzyme catalyzes the penultimate step in the biosynthesis of vindoline, which constitutes the main terpenoid indole alkaloid accumulated in leaves of Catharanthus roseus, spatial organization of the vindoline biosynthetic pathway, overview. The desacetoxyvindoline-4-hydroxylase interacts directly with the deacetylvindoline-4-O-acetyltransferase, that catalyzes the last step of the biosynthetic pathway, absence of metabolic channeling in the vindoline biosynthetic pathway. Importance of inter- and intracellular translocations of intermediates during the vindoline biosynthesis and potential regulatory role, overview)
Localisation: vindoline biosynthesis pathway enzyme subcellular localization study, overview; nucleoplasm (the enzyme resides in the nucleocytoplasmic compartment following passive diffusion to the nucleus allowed by the protein size. Colocalization with deacetylvindoline-4-O-acetyltransferase)
Source tissue: idioblast; laticifer; leaf
Subunits: monomer
Names used: D4H; desacetoxyvindoline-4-hydroxylase

Liu, J.; Zhu, J.; Tang, L.; Wen, W.; Lv, S.; Yu, R. Enhancement of vindoline and vinblastine production in suspension-cultured cells of Catharanthus roseus by artemisinic acid elicitation (2013), World J. Microbiol. Biotechnol., 30, 175-180.
Organisms: Catharanthus roseus
Protein: gene D4H
Natural substrates and products: deacetoxyvindoline + 2-oxoglutarate + O2 -> deacetylvindoline + succinate + CO2
Expression: up-regulated (artemisinic acid leads to upregulation of the deacetoxyvindoline 4-hydroxylase and upstream enzymes of the vinblastine biosynthesis, i.e. tryptophan decarboxylase, geraniol 10-hydroxylase, tabersonine 16-hydroxylase)
Source tissue: cell suspension culture; leaf
Cloning: gene D4H, semi-quantitative RT-PCR expression analysis

Pandey, S.S.; Singh, S.; Babu, C.S.; Shanker, K.; Srivastava, N.K.; Shukla, A.K.; Kalra, A. Fungal endophytes of Catharanthus roseus enhance vindoline content by modulating structural and regulatory genes related to terpenoid indole alkaloid biosynthesis (2016), Sci. Rep., 6, 26583 .
Organisms: Catharanthus roseus
Protein: D4H (O04847)
Function: metabolism (the enzyme is involved in terpenoid indole alkaloid (TIA) biosynthetic pathway)
Expression: up-regulated (upregulated in plants inoculated with endophytes)
Names used: D4H

Liu, J.; Zhu, J.; Tang, L.; Wen, W.; Lv, S.; Yu, R. Enhancement of vindoline and vinblastine production in suspension-cultured cells of Catharanthus roseus by artemisinic acid elicitation (2014), World J. Microbiol. Biotechnol., 30, 175-180 .
Organisms: Catharanthus roseus
Protein: D4H (O04847)
Function: metabolism (the enzyme is involved in biosynthesis of terpenoidindole alkaloids)
Expression: up-regulated (artemisinic acid is able to upregulate the transcriptions of deacetoxyvindoline 4-hydroxylase)
Source tissue: cell suspension culture (from leaf); leaf (suspension-cultured cell from leaf)
Application: synthesis (artemisinic acid can be used as a promising elicitor, especially for the production of therapeutically important indole alkaloids)
Names used: D4H

Soltani, N.; Nazarian-Firouzabadi, F.; Shafeinia, A.; Sadr, A.S.; Shirali, M. The expression of terpenoid indole alkaloid (TIAs) pathway genes in Catharanthus roseus in response to salicylic acid treatment (2020), Mol. Biol. Rep., 47, 7009-7016 .
Organisms: Catharanthus roseus
Protein: D4H (O04847)
Expression: up-regulated (significant upregulation in salicylic acid treatment (foliar application of 0.01 and 0.1 mM salicylic acid). Upregulation can result in a higher production rate of vinblastine and vincristine alkaloids)
Source tissue: leaf
Names used: D4H; desacetoxyvindoline-4-hydroxylase